UDP-N-acetyl-alpha-D-glucosamine biosynthesis in Nitrobacter winogradskyi (strain ATCC 25391 / DSM 10237 / CIP 104748 / NCIMB 11846 / Nb-255)

Class: Nucleotide-sugar biosynthesis

Sub-pathway: N-acetyl-alpha-D-glucosamine 1-phosphate from alpha-D-glucosamine 6-phosphate (route II)
Step 2 of 2: Bifunctional protein GlmU, gene glmU (Nwi_1784), UniProt Q3SRP6, EC 2.7.7.23, 2.3.1.157
  alpha-D-glucosamine 1-phosphate + acetyl-CoA = N-acetyl-alpha-D-glucosamine 1-phosphate + CoA + H(+) [RHEA:13725]
  N-acetyl-alpha-D-glucosamine 1-phosphate + UTP + H(+) = UDP-N-acetyl-alpha-D-glucosamine + diphosphate [RHEA:13509]
  Cofactors: Mg(2+)
  Location: Cytoplasm
  Evidence for the pathway: by sequence model

Sub-pathway: UDP-N-acetyl-alpha-D-glucosamine from N-acetyl-alpha-D-glucosamine 1-phosphate
Step 1 of 1: Bifunctional protein GlmU, gene glmU (Nwi_1784), UniProt Q3SRP6, EC 2.7.7.23, 2.3.1.157
  alpha-D-glucosamine 1-phosphate + acetyl-CoA = N-acetyl-alpha-D-glucosamine 1-phosphate + CoA + H(+) [RHEA:13725]
  N-acetyl-alpha-D-glucosamine 1-phosphate + UTP + H(+) = UDP-N-acetyl-alpha-D-glucosamine + diphosphate [RHEA:13509]
  Cofactors: Mg(2+)
  Location: Cytoplasm
  Function: Catalyzes the last two sequential reactions in the de novo biosynthetic pathway for UDP-N-acetylglucosamine (UDP-GlcNAc). The C-terminal domain catalyzes the transfer of acetyl group from acetyl coenzyme A to glucosamine-1-phosphate (GlcN-1-P) to produce N-acetylglucosamine-1-phosphate (GlcNAc-1-P), which is converted into UDP-GlcNAc by the transfer of uridine 5-monophosphate (from uridine 5-triphosphate), a reaction catalyzed by the N-terminal domain.
  Evidence for the pathway: by sequence model
